Organism: Psychrobacter arcticus (strain DSM 17307 / VKM B-2377 / 273-4)

Member: tRNA (guanine-N(7)-)-methyltransferase, gene trmB (Psyc_1731), UniProt Q4FQX9, EC 2.1.1.33
  guanosine(46) in tRNA + S-adenosyl-L-methionine = N(7)-methylguanosine(46) in tRNA + S-adenosyl-L-homocysteine [RHEA:42708]
  Function: Catalyzes the formation of N(7)-methylguanine at position 46 (m7G46) in tRNA.
  Evidence for the pathway: by sequence model

Pathway: N(7)-methylguanine-tRNA biosynthesis (trna modification) in Psychrobacter arcticus (strain DSM 17307 / VKM B-2377 / 273-4).
